Hypophosphatasia
KEGG disease H00213
Category: Inherited metabolic disorder

Hypophosphatasia is an inherited disorder caused by deficiency of alkaline phosphatase activity and characterized by defective bone and teeth mineralization. The transmission of severe forms is autosomal recessive, while milder forms may be transmitted as dominant or recessive autosomal traits.

## Genes
  ALPL (alkaline phosphatase, biomineralization associated)

## Pathways
  Folate biosynthesis (hsa00790)
  Thiamine metabolism (hsa00730)

## Drugs
  Asfotase alfa

## Classification
  Human diseases in ICD-11 classification > 05 Endocrine, nutritional or metabolic diseases > Metabolic disorders > Disorders of metabolite absorption or transport > 5C64  Disorders of mineral absorption or transport

## Cross-references
  ICD-11: 5C64.3
  MeSH: D007014
  OMIM: 146300 241500 241510

## References
  Mornet E. Hypophosphatasia. Orphanet J Rare Dis 2:40 (2007) PMID:18328985 [description, gene, marker]
  Mornet E. Hypophosphatasia: the mutations in the tissue-nonspecific alkaline phosphatase gene. PMID:10737975 [description, gene, marker]
  Mornet E. Hypophosphatasia. Best Pract Res Clin Rheumatol 22:113-27 (2008) PMID:18328985 [description, gene, marker]
